Recapitulative spatio-temporal scheme of the interactions between NF signaling and downstream hormonal pathways
Mini-Review: Nod Factor Regulation of Phytohormone Signaling and Homeostasis During Rhizobia-Legume Symbiosis. William P. Buhian, et al. Front Plant Sci. 2018;9:1247. PMC6166096, F1

Recapitulative spatio-temporal scheme of the interactions between NF signaling and downstream hormonal pathways. Rhizobia produce NFs that are perceived in root hairs (RHs) through LysM-RLK receptors such as NFP and LYK3. NF perception leads to calcium spiking and activation of DMI3 that acts upstream of the CK receptor MtCRE1. The signaling cascade involving DMI3 and CRE1 is likely involved in both epidermal and cortical signaling (black boxes). NF treatment triggers early CK biosynthesis gene (IPT/CYP735A/LOG) expression and CK accumulation in M. truncatula roots downstream of DMI3 but independently of CRE1 signaling (). Although tissue specificity of this CK production was not determined, evidence from L. japonicus and M. truncatula suggests that epidermal CK accumulation is a negative regulator of RH infection (1) and NF signaling (2) (; ). In contrast, cortical CK is a positive regulator of nodule organogenesis (3) (; ; ). Bioactive CKs are perceived by CRE1 and induce expression of NIN and ERN1 (), which are positive regulators of both infection and nodule organogenesis (; ). This induction might be partly through regulation of DELLA activities. GA is a negative regulator of DELLA protein stability. Bioactive GA pools are likely present in both epidermis and cortex early after NF treatment (; ; ). DELLAs play a positive regulatory role on symbiotic gene expression such as ERN1 and they negatively regulate CK degradation (, ; ). In contrast, CK positively regulate GA inactivation enzymes and down-regulate expression of the GA20ox activation enzyme (), suggesting a negative feedback of CK on GA active pools. NF signaling induces ethylene production, both independently of the LHK1/CRE1 CK pathway (4) () and downstream of CK perception (5) (). Ethylene reduces CK production in M. truncatula roots, possibly through negative feedback on NF signaling (6) (). Ethylene negatively regulates NF-induced calcium spiking, RH infection, and nodule organogenesis (; ). Regulation of auxin biosynthetic and conjugation enzyme (GH3) genes occurs in NF treated RHs and upon S. meliloti inoculation in an NF-dependent manner (; ; ; ). Reciprocal positive and negative feedback regulatory loops between some auxin and NF regulated genes (7) was shown by comparing the combined effect of auxin and NFs to either treatment alone (). Downstream of CK perception, control of auxin transport in the cortex seems regulated by differential expression of PIN genes () or accumulation of flavonoid compounds. Auxin accumulation is also mediated by MtLAX2 that is induced upon S. meliloti infection in vasculature and early nodule primordia, and which is required for nodule organogenesis (). In parallel, epidermal auxin signaling controls infection thread (IT) formation, at least partly through ARF16a (). Exogenous application of high concentrations (μM range) of ABA or JA inhibits NF-induced calcium spiking (; ) but this inhibition is so far not supported by any transcriptomic data. Plain bars represent negative and plain arrows positive regulations. Dashed lines are hypothetical relationships, and solid lines have evidence from the literature. Different hormones are highlighted by different colors. CK, cytokinins; GA, gibberellins; ABA, abscisic acid; JA, jasmonic acid; NF, Nod factors. Bacteria entrapped in curled root hair and IT are shown in blue.

Text mining of the figure suggests these Homo sapiens genes: TRIT1, DYNLL1, ERN1, NIN
